Reaction: (3S)-2,3-epoxy-2,3-dihydrosqualene mutase (cyclizing, alpha-amyrin-forming)
KEGG reaction R06471

Equation
(S)-2,3-Epoxysqualene <=> alpha-Amyrin

Compounds
* (S)-2,3-Epoxysqualene (C01054, C30H50O)
* alpha-Amyrin (C08615, C30H50O)

Substrate-product pairs
* (S)-2,3-Epoxysqualene / alpha-Amyrin (RC01862)

Pathways
* Sesquiterpenoid and triterpenoid biosynthesis (map00909)

Enzymes
* alpha-amyrin synthase (EC 5.4.99.40)

Orthologs
* lupeol synthase 2 (LUP2, K15815): Arabidopsis LUP2
* alpha/beta-amyrin synthase (PSM, K20658)
* delta/alpha/beta-amyrin synthase (TTS2, K21928)
